Category: TGF-beta signaling pathway
Organism: Homo sapiens
Source: CPAD, pathway

Members (16):
CCN5, CCR4, CDKN2B, EFEMP1, ERG, ITGAV, LRG1, MUC1, NES, OLIG2, PRKAB1, SBF2, SIX1, SMAD4, STK11, TP53